DSTN (destrin (actin depolymerizing factor))
Signalling relations curated in SPIKE. Organism: Homo sapiens.

Interacts with: CSH1 (Y2H) [PMID 17145710]; RRBP1 (IP) [PMID 17353931]; EIF1B (Y2H) [PMID 17145710]; SMAD9 (IP) [PMID 15231748, 16189514]; ACTB (IP) [PMID 16189514]; ACTG1 (IP) [PMID 16189514]; PINX1 (IP) [PMID 17353931]; IKBKE (Y2H) [PMID 17145710, 17353931]; TNIK (Y2H) [PMID 17145710]